IL15 signaling pathway (Human)
GO-CAM causal activity model. Organism: Homo sapiens.

Activities:
1. cytokine activity, enabled by IL15 [direct assay: PMID 9097905]
   occurs in: extracellular region [PMID 9097905]
   part of: interleukin-15-mediated signaling pathway [PMID 9097905]
   directly positively regulates (+) step 2 (IL15RA interleukin-15 receptor activity)

2. interleukin-15 receptor activity, enabled by IL15RA [direct assay: PMID 15123770]
   occurs in: cell surface [PMID 15123770]
   part of: interleukin-15-mediated signaling pathway [PMID 15123770]
   directly positively regulates (+) step 3 (IL2RB coreceptor activity) [direct assay: PMID 8026467]

3. coreceptor activity, enabled by IL2RB [direct assay: PMID 8026467]
   input: JAK1 [PMID 7973659]
   occurs in: plasma membrane [PMID 8514792]
   part of: interleukin-15-mediated signaling pathway [PMID 15123770]
   directly positively regulates (+) step 6 (IL2RG coreceptor activity) [direct assay: PMID 8026467]; step 4 (JAK1 protein tyrosine kinase activity) [direct assay: PMID 8026467]

4. protein tyrosine kinase activity, enabled by JAK1 [direct assay: PMID 7973659]
   occurs in: extrinsic component of cytoplasmic side of plasma membrane [PMID 7973659]
   part of: interleukin-15-mediated signaling pathway [PMID 7568001]
   directly positively regulates (+) step 5 (STAT3 DNA-binding transcription factor activity) [direct assay: PMID 7973659]

5. DNA-binding transcription factor activity, enabled by STAT3 [direct assay: PMID 17344214]
   part of: interleukin-15-mediated signaling pathway [PMID 7568001]

6. coreceptor activity, enabled by IL2RG [direct assay: PMID 8026467]
   input: JAK3 [PMID 7973659]
   occurs in: plasma membrane [PMID 8514792]
   part of: interleukin-15-mediated signaling pathway [PMID 15123770]
   directly positively regulates (+) step 7 (JAK3 protein tyrosine kinase activity)

7. protein tyrosine kinase activity, enabled by JAK3 [mutant phenotype: PMID 18250158]
   occurs in: extrinsic component of cytoplasmic side of plasma membrane [PMID 7568001]
   part of: interleukin-15-mediated signaling pathway [PMID 7568001]
   directly positively regulates (+) step 8 (STAT5A DNA-binding transcription factor activity) [mutant phenotype: PMID 18250158]

8. DNA-binding transcription factor activity, enabled by STAT5A [direct assay: PMID 7568001]
   occurs in: nucleus [PMID 7568001]
   part of: interleukin-15-mediated signaling pathway [PMID 7568001]

Gene products: IL15, IL15RA, IL2RB, IL2RG, JAK1, JAK3, STAT3, STAT5A